A compound

Properties
* Formula: C16H11N2O4S. Na
* Exact mass: 350.0337
* Mol weight: 350.3243

The compound described above: CI Acid Orange 20
KEGG compound C19371
Also called: C.I. Acid Orange 20

Cross-references
* CAS: 523-44-4
* PubChem: 124490043
* ChEBI: 82426
